Pathway figure: Synthesis of Biologically Relevant 1,2,3- and 1,3,4-Triazoles: From Classical Pathway to Green Chemistry
Paper: Synthesis of Biologically Relevant 1,2,3- and 1,3,4-Triazoles: From Classical Pathway to Green Chemistry. Lori Gonnet, et al. Molecules. 2021 Sep;26(18):5667. PMC8464795, SF14

Caption: Synthesis of 3-C-glycosyl-5-substituted-1,2,4-triazoles 52.
